A compound

[Properties]
- Formula: C14H22NO12R

[Reactions]
- UDP-glucuronate + this compound <=> UDP + beta-D-Glucuronosyl-(1->3)-N-acetyl-beta-D-galactosaminyl-(1->4)-beta-D-glucuronosylproteoglycan (R07336, EC 2.4.1.226)

This compound is N-Acetyl-beta-D-galactosaminyl-(1->4)-beta-D-glucuronosylproteoglycan.
KEGG compound C15577

[Comment]
- Generic compound in reaction hierarchy
- R = glycan side-chain of proteoglycan

[Cross-references]
- PubChem: 17396569
- ChEBI: 79983
